Pathway: methylglyoxal degradation
Organism: Bdellovibrio bacteriovorus (strain ATCC 15356 / DSM 50701 / NCIMB 9529 / HD100)

Class: Secondary metabolite metabolism

Sub-pathway: (R)-lactate from methylglyoxal
Step 2 of 2: Hydroxyacylglutathione hydrolase, gene gloB (Bd2204), UniProt Q6ML19, EC 3.1.2.6
  an S-(2-hydroxyacyl)glutathione + H2O = a 2-hydroxy carboxylate + glutathione + H(+) [RHEA:21864]
  Cofactors: Zn(2+)
  Evidence for the pathway: by sequence model
